Gene set: HOU_RGA_DURING-FLOWER_UP
Species: Arabidopsis thaliana
Database: PlantGSEA
Description: Up-regulated by RGA during flower development (Table S1 PubmedID:18502975)

Gibberellin (GA) plays important roles in regulating many aspects of plant development. GA derepresses its signaling pathway by promoting the degraDation of DELLA proteins, a family of nuclear growth repressors. Although the floral organ identity is established in flowers of the GA-deficient mutant ga1-3, the growth of all floral organs is severely retarded. In particular, abortive anther development in ga1-3 results in male sterility. Genetic analysis has revealed that various combinations of null mutants of DELLA proteins could gradually rescue floral organ defects in ga1-3 and that RGA is the most important DELLA protein involved in floral organ development. To eluciDate the early molecular events controlled by RGA during flower development, we performed whole-genome microarray analysis to identify genes in response to the steroid-inducible activation of RGA in ga1-3 rgl2 rga 35S:RGA-GR. Although DELLA proteins were suggested as transcriptional repressors, similar numbers of genes were down-regulated or up-regulated by RGA during floral organ development. More than one-third of RGA down-regulated genes were specifically or predominantly expressed in stamens. A significant number of RGA-regulated genes are involved in phytohormone signaling or stress response. Further expression analysis through activation of RGA by steroid induction combined with cycloheximide identified eight genes as immediate targets of RGA. In situ hybridization and transgenic studies further showed that the expression pattern and function of several selected genes were consistent with the predictions from microarray analysis. These results suggest that DELLA regulation of floral organ development is modulated by NA phytohormones and stress signaling pathways.
Authors: Liming Lai and Xijin Ge
Collection: Literature

Genes (404):
AAE16, AAE17, ABCB21, ACA10, ACA8, ACHT4, ACLA-3, ACR9, ADF9, AKINBETA1, ALDH6B2, ALDH7B4, ALF5, APK2B, ARO3, ASG1, ASHH1, ASN1, AT1G02660, AT1G03590, AT1G03610, AT1G04300, AT1G06620, AT1G07040, AT1G07840,
AT1G09320, AT1G09460, AT1G09910, AT1G10140, AT1G11520, AT1G13990, AT1G14650, AT1G15010, AT1G15280, AT1G15330, AT1G15670, AT1G17410, AT1G18270, AT1G19540, AT1G21400, AT1G21670, AT1G21680, AT1G23390, AT1G23700, AT1G24560, AT1G25400, AT1G26270, AT1G26930, AT1G27150, AT1G27290,
AT1G27430, AT1G28260, AT1G30820, AT1G31310, AT1G32460, AT1G32630, AT1G33790, AT1G44810, AT1G49170, AT1G49730, AT1G50570, AT1G51745, AT1G52200, AT1G52450, AT1G53885, AT1G54740, AT1G56090, AT1G60200, AT1G60740, AT1G61890, AT1G62480, AT1G62630, AT1G66760, AT1G67480, AT1G68200,
AT1G68440, AT1G68500, AT1G72640, AT1G73050, AT1G73660, AT1G76350, AT1G76590, AT1G77680, AT1G78310, AT1G78720, AT1G79190, AT1G80440, AT2G07705, AT2G15695, AT2G15960, AT2G16595, AT2G17020, AT2G17880, AT2G18750, AT2G20670, AT2G22660, AT2G22720, AT2G22880, AT2G27830, AT2G27980,
AT2G30600, AT2G32150, AT2G32710, AT2G35430, AT2G38820, AT2G38870, AT2G39580, AT2G40420, AT2G41080, AT2G43370, AT2G43620, AT2G45620, AT2G45920, AT3G02340, AT3G05770, AT3G10980, AT3G11560, AT3G12020, AT3G12590, AT3G13900, AT3G14060, AT3G15440, AT3G15630, AT3G16120, AT3G16530,
AT3G17450, AT3G20340, AT3G22980, AT3G23880, AT3G25910, AT3G26510, AT3G29240, AT3G45450, AT3G45630, AT3G45730, AT3G49160, AT3G49790, AT3G50690, AT3G51270, AT3G52060, AT3G52240, AT3G52660, AT3G57760, AT3G59930, AT3G59940, AT3G62000, AT3G62950, AT4G00990, AT4G01870, AT4G12690,
AT4G17840, AT4G19160, AT4G23870, AT4G24050, AT4G24200, AT4G25800, AT4G26280, AT4G26620, AT4G27450, AT4G28260, AT4G28300, AT4G28830, AT4G29950, AT4G30910, AT4G31170, AT4G32870, AT4G33150, AT4G34400, AT4G35070, AT4G35750, AT4G37190, AT5G01030, AT5G01780, AT5G04440, AT5G05550,
AT5G08350, AT5G12400, AT5G13760, AT5G14430, AT5G14470, AT5G15980, AT5G16340, AT5G16650, AT5G17280, AT5G18140, AT5G18650, AT5G18780, AT5G19120, AT5G20610, AT5G22760, AT5G22920, AT5G23340, AT5G23430, AT5G24490, AT5G25210, AT5G25280, AT5G37070, AT5G40450, AT5G41580, AT5G41920,
AT5G42940, AT5G43830, AT5G44450, AT5G50450, AT5G50780, AT5G51830, AT5G52580, AT5G56240, AT5G57580, AT5G58510, AT5G62570, AT5G62760, AT5G63620, AT5G64120, AT5G65120, AT5G66050, AT5G66180, ATBETAFRUCT4, AtCaN2, ATG8E, ATL8, ATM2, ATSUV3, ATTPS6, ATXRCC1,
BAM4, BAS1, BCA6, BCAT-2, BCE2, BETA-OHASE 2, BGAL1, BGAL4, BGLU45, BGLU46, BMY3, BRIZ2, BRK1, BT2, BT5, BXL2, bZIP1, BZIP9, CCA1, CDF2, CDPK2, CIPK15, CML38, COL1, CRK28,
CRK29, CXE12, CYCP2;1, CYP94B3, DDB1A, DIN10, DIN11, DIN4, DJ1A, DUO3, EIP9, ELC, EMB2016, EMB3131, EML2, ERD5, ERD7, ERDL6, ERS2, ETFQO, FAB1A, FADA, GBF1, GDH1, GDH2,
GDPD2, GID1B, GID1C, GLY3, GLYI7, GME, GRF3, GTE8, HAT1, HB-12, HB25, HGO, HK3, HLS1, HON4, HSPRO2, ILP1, INT1, IQD22, IRE1A, IYO, J8, JAL31, JP630, KING1,
KNAT2, KNAT5, KTF1, LAP6, LAX1, LCR66, LDL1, LNO1, LRB1, MAML-4, MAX2, MCCA, MCCB, MEE14, MEKK1, MES18, MGL, MIOX2, MKP1, ML5, MLO12, MSL3, MUG7, NAC014, NAC3,
NET4B, NLP7, NodGS, NSP3, NSP5, NUDX13, OBE1, OZF1, PAP85, PCR2, PDF1.4, PDS1, PDX1L4, PHO1, PMT6, POB1, PP2-A13, PPDK, PRR5, PSK2, PUB14, PYL5, PYL7, QWRF2, RBP1,
RD28, RGLG3, RHA1B, RHS14, RMA1, RMA2, RRC1, RUP1, RVE1, RVE2, SAE2, SAMTL, SBP2, SCL1, SCL5, SDP1, SEC15B, SEN1, SFC, SIP2, SIS, SK11, SKIP4, SNRK2.2, SR1,
SSP4b, STOP1, STY46, SUO, TBL35, TCP8, TEM1, THA1, TIFY7, TPS11, TPS8, TPS9, TRE1, TRM11, TRM22, UBC25, UBP5, UGE1, UKL3, UVR3, VPS15, VPS28-1, VPS35B, WCRKC1, WEB1,
WRI4, WRKY22, WRKY28, ZTL
